MNXR174912: oligopeptide-transporting ATPase

Reaction: H(+) [side 1] + ADP [side 1] + curacin A [side 1] + phosphate [side 1] = ATP [side 1] + curacin A [side 2] + H2O [side 1]
Mass and charge balanced. Transport between compartments.
Compounds:
- H(+) (MNXM1; mnx:PROTON), H, charge 1, SMILES [H+]
- ADP (MNXM40333; chebi:456216), C10H12N5O10P2, charge -3, SMILES NC1=NC=NC2=C1N=CN2[C@@H]1O[C@H](COP(=O)([O-])OP(=O)([O-])[O-])[C@@H](O)[C@H]1O
- curacin A (MNXM736902; metacycM:CPD-10376), C23H35NOS, charge 0, SMILES C=CC[C@H](CC/C(C)=C/C=C/CC/C=C\[C@@H]1CSC([C@@H]2C[C@@H]2C)=N1)OC
- phosphate (MNXM9; chebi:43474), HO4P, charge -2, SMILES [H]OP(=O)([O-])[O-]
- ATP (MNXM3; chebi:30616), C10H12N5O13P3, charge -4, SMILES NC1=NC=NC2=C1N=CN2[C@@H]1O[C@H](COP(=O)([O-])OP(=O)([O-])OP(=O)([O-])[O-])[C@@H](O)[C@H]1O
- H2O (WATER; mnx:WATER), H2O, charge 0, SMILES [H]O[H]
EC numbers: 3.6.3.23 (Transferred entry: 7.4.2.6)

The same reaction in each source database:
- ModelSEED rxn18599 (oligopeptide-transporting ATPase; 3.6.3.23-RXN.ce.metaexp.CPD-10376_CPD-10376; ATP phosphohydrolase (oligopeptide-importing); oligopeptide permease): H2O [inside] + ATP [inside] + Curacin A [outside] = ADP [inside] + Phosphate [inside] + H+ [inside] + Curacin A [inside]
